EP4 receptor antagonist, L-161,982, blocks prostaglandin E2-induced Signal Transduction and Cell Proliferation in HCA-7 colon cancer cells
The EP4 receptor antagonist, L-161,982, blocks prostaglandin E2-induced Signal Transduction and Cell Proliferation in HCA-7 colon cancer cells. Durga Prasad Cherukuri, et al. Exp Cell Res. ;313(14):2969-2979. PMC2706013, Figure 9

Activation of EP4 receptor by PGE2 leads to phosphorylation of ERK via EGFR and its downstream MEK pathway. Upon phosphorylation, ERK1/2 translocates into the nucleus and phosphorylates CREB at Ser133 residue. Phosphorylation at ser133 residue enhances DNA binding activity of CREB, which in turn binds to the proximal CRE-site in the human egr-1 promoter and initiates egr-1 transcription.
